Ortholog: interleukin 1 receptor accessory protein
KEGG ortholog K04723
Symbol: IL1RAP

## Pathways
- MAPK signaling pathway (map04010)
- Cytokine-cytokine receptor interaction (map04060)
- IgSF CAM signaling (map04517)
- Th17 cell differentiation (map04659)
- Inflammatory mediator regulation of TRP channels (map04750)

## Functional classification
- KEGG Orthology (KO) > Brite Hierarchies > Protein families: signaling and cellular processes > Cytokine receptors
- Cytokine receptors > Interleukin receptor families > IL1 receptor family

## Genes in model organisms
- Homo sapiens (human): IL1RAP
- Mus musculus (house mouse): Il1rap
- Rattus norvegicus (rat): Il1rap
- Danio rerio (zebrafish): il1rap

## References
- Huang J et al. Recruitment of IRAK to the interleukin 1 receptor complex requires interleukin 1 receptor accessory protein. Proc Natl Acad Sci U S A 94:12829-32 (1997) PMID:9371760
